SLC4A4
Type: protein
Organism: Homo sapiens
Identifier: Q9Y6R1
Protein name: Electrogenic sodium bicarbonate cotransporter 1

Curated causal relations that act on it:
- AHCYL1 (S-adenosylhomocysteine hydrolase-like protein 1) up-regulates the activity of SLC4A4 by binding.
  Evidence (PMID 21317537; Homo sapiens, HEK-293 cell): IRBIT opposed the effects of WNKs and SPAK by recruiting PP1 to the complex to dephosphorylate CFTR and NBCe1-B, restoring their cell surface expression, in addition to stimulating their activities.
- PP1 (protein family: PPP1CC, PPP1CA, PPP1CB) up-regulates the activity of SLC4A4 by dephosphorylation.
  Evidence (PMID 21317537; Mus musculus, pancreas): WNK kinases acted as scaffolds to recruit SPAK, which phosphorylated CFTR and NBCe1-B, reducing their cell surface expression. IRBIT opposed the effects of WNKs and SPAK by recruiting PP1 to the complex to dephosphorylate CFTR and NBCe1-B, restoring their cell surface expression,
- PKA (protein family: PRKACA, PRKACG, PRKACB) up-regulates the activity of SLC4A4 by phosphorylation at Ser1026 (KKKKKKGsLDSDNDD).
  Evidence (PMID 11744745; Mus musculus): Ser(982) in the C-terminus of kNBC1 is a target for PKA phosphorylation. Phosphorylation of Ser(982) in the sodium bicarbonate cotransporter kNBC1 shifts the HCO(3)(-) : Na(+) stoichiometry from 3 : 1 to 2 : 1 in murine proximal tubule cells Replacing Ser(982) at the C-terminus consensus PKA phosphorylation site with alanine resulted in a failure of PKA to phosphorylate the transporter and induce a stoichiometry shift.
- STK39 (STE20/SPS1-related proline-alanine-rich protein kinase) down-regulates the activity of SLC4A4 by phosphorylation.
  Evidence (PMID 21317537; Homo sapiens, HEK-293 cell): SPAK phosphorylates the transporters to reduce their surface expression and thus their activity and consequently inhibits ductal secretion to stabilize the resting state. PP1 reverses the effect of SPAK. Molecular analysis revealed that the WNK kinases acted as scaffolds to recruit SPAK, which phosphorylated CFTR and NBCe1-B, reducing their cell surface expression.
  Evidence (PMID 21317537; Mus musculus, pancreas): WNK kinases acted as scaffolds to recruit SPAK, which phosphorylated CFTR and NBCe1-B, reducing their cell surface expression. IRBIT opposed the effects of WNKs and SPAK by recruiting PP1 to the complex to dephosphorylate CFTR and NBCe1-B, restoring their cell surface expression,